# Phosphatidylinositol kinases
Organism: Homo sapiens
Source: scConnect, family

Members (18):
- PI4K2A, PI4K2B, PI4KA, PI4KB, PIK3C2A, PIK3C2B, PIK3C2G, PIK3C3, PIK3CA, PIK3CB, PIK3CD, PIK3CG, PIK3R1, PIK3R2, PIK3R3, PIK3R4, PIK3R5, PIK3R6